CCN2 (Homo sapiens): relations recorded in Comparative Toxicogenomics Database
This database curates links between chemicals and genes. Its gene-to-gene pairs are inferred by rule, often only because both genes are linked to the same chemical, so the cited papers may not show a direct effect.

CCN2 controls expression of MMP2 [PMID 26129822]; MMP9 [PMID 26129822]; TIMP1 [PMID 26129822].
CCN2 has its expression controlled by CCL2 [PMID 21367880]; ESR1 [PMID 25616260]; GPER1 [PMID 19153601, 22552965, 25616260]; HIF1A; IKBKB [PMID 17965732]; IL6; NAT10 [PMID 35877022]; NFKBIA [PMID 17965732]; NOG [PMID 27188386]; PPARA [PMID 19710929]; PPARG [PMID 17965732]; SMAD2 [PMID 19429239]; TGFB1 [PMID 26129822, 27682480, 30165855]; YAP1 [PMID 18579750, 19324876, 19324877, 20110263, 24040060, 33251692].
CCN2 is affected by (+)-catechin [PMID 24763279]; (20S)-ginsenoside Rg3 [PMID 31916386]; 1-nitropyrene [PMID 19041380]; 15-deoxy-delta(12,14)-prostaglandin J2 [PMID 19429239]; 17alpha-ethynylestradiol [PMID 18936297, 20170705, 23129252, 26865667]; 17beta-estradiol [PMID 14699072, 19153601, 19484750, 20823114, 25321415, 25616260 and 3 more]; 2,3,7,8-tetrachlorodibenzodioxine [PMID 19684285, 19770486, 19933214, 20106945, 20702594, 21570461 and 7 more]; 2-(2-amino-3-methoxyphenyl)chromen-4-one [PMID 19369054, 26054450]; 2-trans,6-trans,10-trans-geranylgeranyl diphosphate [PMID 15298857]; 3,4-dichloroaniline [PMID 24172598]; 4,4'-sulfonyldiphenol [PMID 25912373, 30951980, 31601247, 37611474]; 5-aza-2'-deoxycytidine [PMID 21856257, 23300844]; 5-fluorouracil [PMID 15205334]; 6alpha-methylprednisolone [PMID 19192274]; Arsenic [PMID 24675094]; Arsenic Trioxide [PMID 24762191]; CGP 52608 [PMID 28238834]; CH-223191 [PMID 29704546]; Copper [PMID 20971185]; Delta(9)-tetrahydrocannabinol [PMID 26504004, 30283037, 34436576]; Glucose [PMID 10026205, 14586741, 19369054, 21367880, 22031849, 26891083 and 1 more]; Honokiol [PMID 21265825, 32032644]; L-ascorbic acid 2-phosphate [PMID 17306970]; LY294002 [PMID 26054450]; Licochalcone A [PMID 34845814].
CCN2 is affected by Licochalcone B [PMID 33647349]; N(alpha)-methyl-L-tryptophan [PMID 31054353]; N-methyl-4-phenylpyridinium [PMID 24810058]; O-methyleugenol [PMID 32234424]; Resveratrol [PMID 23224687, 23557933]; Rosiglitazone [PMID 20847119, 25572481]; S-(1,2-dichlorovinyl)-L-cysteine [PMID 35811015]; SB 203580 [PMID 19369054, 20864298, 26054450]; U0126 [PMID 31044527]; Zinc deficiency [PMID 19369054]; acrylamide [PMID 32763439]; afimoxifene [PMID 19153601]; aflatoxin B1 [PMID 19770486, 27153756, 32234424, 33354967]; aflatoxin M1 [PMID 30928695]; aldosterone [PMID 30809271]; all-trans-retinoic acid [PMID 20488242, 21258935, 23830798]; anthra[1,9-cd]pyrazol-6(2H)-one [PMID 31044527]; antimycin A [PMID 33512557]; aristolochic acid A [PMID 33212167]; arsenite(3-) [PMID 31646340]; asbestos [PMID 22076105]; atrazine [PMID 25616260]; bazedoxifene [PMID 19914376]; belinostat [PMID 19606018, 23671600]; benzo[a]pyrene [PMID 15034205, 19770486, 20106945, 21569818, 21632981, 22228805 and 3 more].
CCN2 is affected by benzo[a]pyrene diol epoxide I [PMID 20018196]; beta-naphthoflavone [PMID 19737606, 32151702]; bezafibrate [PMID 19429239]; bis(2-chloroethyl) sulfide [PMID 16173061, 25102026, 27617619]; bisphenol A [PMID 20170705, 22552965, 24586524, 25181051, 27156127, 27685785 and 8 more]; bucladesine [PMID 20823114]; cadmium atom [PMID 19369054, 31646340, 36602393]; cadmium dichloride [PMID 26314618, 26472689, 33453195, 35027733]; cannabidiol [PMID 33244087]; carbamazepine [PMID 25979313]; chloropicrin [PMID 26352163]; chlorpromazine [PMID 30703373]; cinnamaldehyde [PMID 17178418]; cisplatin [PMID 20705681, 21151649, 23300844, 27392435, 33545341]; cobalt dichloride [PMID 17034590, 19320972, 19376846, 24386269]; cocaine [PMID 18000554]; copper(II) sulfate [PMID 19549813]; crocidolite asbestos [PMID 18687144]; curcumin [PMID 17965732, 19764552]; cycloheximide [PMID 19684285]; cyclosporin A [PMID 20106945, 21354196, 21632981, 21865292, 24971338, 25562108 and 3 more]; deoxynivalenol [PMID 35588983]; dibenzo[a,l]pyrene [PMID 15735009]; dichloroacetic acid [PMID 28962523, 33405312]; dicrotophos [PMID 28302478].
CCN2 is affected by diuron [PMID 24172598]; divanadium pentaoxide [PMID 17459161]; dorsomorphin [PMID 27188386]; doxorubicin [PMID 15033991, 15205334, 16579640, 22712078, 28710503, 28940058 and 4 more]; ethanol [PMID 29432896, 31059573]; etoposide [PMID 29397400]; fisetin [PMID 31044527]; fonofos [PMID 22847954]; formaldehyde [PMID 20655997, 23416264, 28937961]; fulvestrant [PMID 31646340]; genistein [PMID 20884965, 26865667]; hydrogen peroxide [PMID 15147944, 20044591, 23410634, 32949572]; hydroquinone [PMID 31256213]; irinotecan [PMID 20185912]; isobutanol [PMID 29432896]; jaspamide [PMID 24040060, 25690654]; leflunomide [PMID 28988120]; limonin [PMID 30738134]; lipopolysaccharide [PMID 17965732, 35811015]; medroxyprogesterone acetate [PMID 20823114]; menadione [PMID 20044591, 23410634]; mercury dibromide [PMID 27188386]; methotrexate [PMID 17400583, 19192274]; methylarsonous acid [PMID 24625837]; methylisothiazolinone [PMID 31629900].
CCN2 is affected by methylmercury chloride [PMID 23179753, 27188386, 28001369]; methylparaben [PMID 31745603]; p-chloromercuribenzoic acid [PMID 26272509, 27188386]; paclitaxel [PMID 20705681]; paracetamol [PMID 11264010, 12392966, 14550746, 15606129, 17562736, 21420995 and 5 more]; paraquat [PMID 12595580, 15728566, 16767377, 20035857, 23433149, 25815693 and 9 more]; parathion [PMID 22847954]; perfluorooctane-1-sulfonic acid [PMID 21251948, 27153767]; perfluorooctanoic acid [PMID 26879310, 35346789]; phenobarbital [PMID 19084549]; phenylmercury acetate [PMID 26272509, 27188386]; phloroglucinol [PMID 26054450]; pioglitazone [PMID 20847119]; pirinixic acid [PMID 19429239, 19710929]; piroxicam [PMID 21858171]; poly(ethylene glycol) [PMID 24888373]; prednisolone [PMID 19192274]; quercetin [PMID 21632981]; saralasin [PMID 20035857]; silicon dioxide [PMID 25351596, 27095093]; simvastatin [PMID 15298857, 15677772]; sodium arsenite [PMID 12377979, 25879800, 32593899, 34032870, 37682722]; sodium dodecyl sulfate [PMID 25377654, 31734321]; sodium tungstate [PMID 26164860]; sphingosine 1-phosphate [PMID 25690654].
CCN2 is affected by stattic [PMID 25740948]; succimer [PMID 26378955]; sulindac sulfide [PMID 12734198, 16184548]; tebufenpyrad [PMID 33512557]; temozolomide [PMID 31758290]; terbufos [PMID 22847954]; tert-butyl hydroperoxide [PMID 20847119, 23410634]; triadimefon [PMID 26705709]; triamcinolone acetonide [PMID 15728566]; trichostatin A [PMID 19606018, 26705709]; triclosan [PMID 31714634, 34681664]; troglitazone [PMID 17056281, 19140230, 19429239, 20847119, 25572481]; urethane [PMID 28818685]; valproic acid [PMID 17292431, 23179753, 24935251, 25979313, 26072468, 27188386 and 3 more]; vanillin [PMID 17178418]; verteporfin [PMID 29725256]; vorinostat [PMID 27188386]; zinc dichloride [PMID 35027733].
CCN2 is in a complex with ESR1; RORA.